Organism: Mus musculus
Source: miRTarBase
Content: experimentally tested microRNA to target interactions; genes are those of the organism named

Weak evidence from HITS-CLIP聽, PMID 24038734 (1):
- Tgfbr3 (transforming growth factor, beta receptor III)

microRNA: hsa-miR-6892-5p
